1-(cyclohexylmethyl)-1H-indole-3-carboxylic acid 8-quinolinyl ester
Rattus norvegicus, Comparative Toxicogenomics Database, MeSH C000620620

Interactions in context:
- 1-(cyclohexylmethyl)-1H-indole-3-carboxylic acid 8-quinolinyl ester binds to and results in increased activity of CNR1 protein (PMID 26686391)
- AM 251 inhibits the reaction [1-(cyclohexylmethyl)-1H-indole-3-carboxylic acid 8-quinolinyl ester binds to and results in increased activity of CNR1 protein] (PMID 26686391)

Effects on cell and tissue processes:
- 1-(cyclohexylmethyl)-1H-indole-3-carboxylic acid 8-quinolinyl ester affects dopamine metabolic process, in Nucleus Accumbens (PMID 26686391)
- [1-(cyclohexylmethyl)-1H-indole-3-carboxylic acid 8-quinolinyl ester affects dopamine metabolic process] which results in increased abundance of Dopamine, in Nucleus Accumbens (PMID 26686391)
- AM 251 inhibits the reaction [[1-(cyclohexylmethyl)-1H-indole-3-carboxylic acid 8-quinolinyl ester affects dopamine metabolic process] which results in increased abundance of Dopamine], in Nucleus Accumbens (PMID 26686391)
